Pathway: dUMP biosynthesis
Organism: Ignicoccus hospitalis (strain KIN4/I / DSM 18386 / JCM 14125)

Class: Pyrimidine metabolism

Sub-pathway: dUMP from dCTP (dUTP route)
Step 1 of 2: dCTP deaminase, gene dcd (Igni_0224), UniProt A8A906, EC 3.5.4.13
  dCTP + H2O + H(+) = dUTP + NH4(+) [RHEA:22680]
  Function: Catalyzes the deamination of dCTP to dUTP.
  Evidence for the pathway: by sequence model
